Reaction: S-adenosyl-L-homocysteine (MNXM1102167) + H2O (WATER) = adenine (MNXM168) + S-Ribosyl-L-homocysteine (MNXM731817)
Mass and charge balanced.
Compounds:
- S-adenosyl-L-homocysteine (MNXM1102167; chebi:57856), C14H20N6O5S, charge 0, SMILES NC1=NC=NC2=C1N=CN2[C@@H]1O[C@H](CSCC[C@H]([NH3+])C(=O)[O-])[C@@H](O)[C@H]1O
- H2O (WATER; mnx:WATER), H2O, charge 0, SMILES [H]O[H]
- adenine (MNXM168; chebi:16708), C5H5N5, charge 0, SMILES NC1=C2N=CNC2=NC=N1
- S-Ribosyl-L-homocysteine (MNXM731817; biggM:rhcys), C9H17NO6S, charge 0, SMILES [NH3+]C(CCSC1OC(CO)C(O)C1O)C(=O)[O-]

The same reaction in each source database:
- BiGG: Adenine + S-Ribosyl-L-homocysteine = S-Adenosyl-L-homocysteine + H2O H2O
- VMH: Water + S-Adenosyl-L-homocysteine => Adenine + S-Ribosyl-L-homocysteine

Names: S-adenosylhomocysteine nucleosidase; adenosylhomocysteine nucleosidase
EC numbers: 3.2.2.9 (adenosylhomocysteine nucleosidase)
Source identifiers: BiGG AHCYSNS, VMH AHCYSNS, VMH AHCYSNS_r
MetaNetX MNXR152915
